Pathway: tRNA-queuosine biosynthesis
Organism: Nitrobacter hamburgensis (strain DSM 10229 / NCIMB 13809 / X14)

Class: tRNA modification

Member: NADPH-dependent 7-cyano-7-deazaguanine reductase, gene queF (Nham_1742), UniProt Q1QMJ0, EC 1.7.1.13
  7-aminomethyl-7-carbaguanine + 2 NADP(+) = 7-cyano-7-carbaguanine + 2 NADPH + 3 H(+) [RHEA:13409]
  Location: Cytoplasm
  Evidence for the pathway: by sequence model
